Curated chemical-gene interactions, Comparative Toxicogenomics Database
Organism: Oncorhynchus mykiss

The compound results in increased expression of mRNA:
- APPL2, CALM1, CALR3B, CD82, CHUK, CRELD2, ESR1, ESR2, HSP47, KLF9, PABPC1A, RPS11, SDF2L1, SDHA, SYN2B, TBP, TRAM1, TUBB, VIG1, WARS1, XPNPEP1, ZRP (PMID 17823450)
- CTSD, DNAJC3, FABP3, HSP90B1, P4HB, PASK, PPIB, SEC61B, VTG1, ZP2, ZP3 (PMID 16192472)
- APOB, IKBE, K6PP, MTB, NFKB1, PABPC1B (PMID 21984479)
- GH, GK, GPX4A, HPRT1, TYK2 (PMID 18709148)
- GH1, PRL (PMID 16188257)
- ER (PMID 15317685)
- ZP2.3 (PMID 24880017)

The compound results in decreased expression of mRNA:
- APOA-I-1, BTD, CYP2P7, FGG, FT, HAAF, HPRT1, HPX, KMT2A, UPP1 (PMID 21984479)
- CTSS, GP96, IL8R, NAT2, SERF2, STAT1-2, TM4SF5, TRAF2 (PMID 18709148)
- BMP7, BRMS1L, CD80, CYP2K5, DMRT2, MMP, TWIST1B (PMID 17823450)
- ANG, ANG2, APOB, PGD, PLIN2, TALDO1 (PMID 16192472)
- GHR, GHR1, IGF1, IGF2 (PMID 21703268)

The compound binds to protein:
- ER (PMID 16398133)
- ESR1 (PMID 11162928)

The compound results in decreased expression of protein:
- GHR, GHR1 (PMID 21703268)

The compound analog results in increased activity of protein:
- ESR1 (PMID 11331656)

The compound results in increased expression of protein:
- GNRH1 (PMID 8812359)

The compound affects the expression of mRNA:
- TUBA3A (PMID 18709148)

Interactions in context:
- [the compound co-treated with Tamoxifen] results in increased expression of CD82 mRNA (PMID 17823450)
- [the compound co-treated with Tamoxifen] results in increased expression of CHUK mRNA (PMID 17823450)
- Cadmium inhibits the reaction [the compound results in increased expression of ER mRNA] (PMID 15317685)
- Methoxychlor affects the reaction [the compound binds to ER protein] (PMID 16398133)
- Methyltestosterone affects the reaction [the compound binds to ER protein] (PMID 16398133)
- Testosterone affects the reaction [the compound binds to ER protein] (PMID 16398133)
- Cadmium inhibits the reaction [the compound binds to ESR1 protein] (PMID 16572797)
- the compound binds to and results in increased activity of ESR1 protein (PMID 12206426, 18348622, 9460653)
- [the compound co-treated with Tamoxifen] results in increased expression of ESR1 mRNA (PMID 17823450)
- [the compound co-treated with Tamoxifen] results in increased expression of ESR2 mRNA (PMID 17823450)
- [the compound co-treated with Tamoxifen] results in decreased expression of F3 mRNA (PMID 17823450)
- [the compound co-treated with Tamoxifen] results in increased expression of KLF9 mRNA (PMID 17823450)
- [the compound co-treated with Tamoxifen] results in increased expression of VTG1 mRNA (PMID 17823450)
- Clofibrate inhibits the reaction [the compound results in increased expression of ZP2.3 mRNA] (PMID 24880017)
- [the compound co-treated with Tamoxifen] results in increased expression of ZRP mRNA (PMID 17823450)

Compound: Estradiol (MeSH D004958)
